Category: Apolipoprotein A1/A4/E
Organism: Homo sapiens
Source: UniProt family, family

Members (4):
1. APOA1, APOA4, APOA5, APOE